MIBiG BGC0000038: coelimycin P1

Organism: Streptomyces coelicolor A3(2) (NCBI taxon 100226)
Biosynthetic class: PKS, Type I
Locus: AL645882.2, positions 6890528-6948414. Evidence linking the locus to the compound: Knock-out studies
Annotation: completeness complete, quality questionable.

Compounds
- coelimycin P1: C17H20N2O4S, 348.1144 Da; SMILES C/C=C/C(=O)/C/1=C/C(=C\2/C=CCCN2)/SC[CH](C(=O)O1)NC(=O)C; bioactivity: pigment, antibacterial; structure evidence: NMR [doi:10.1039/c2sc20410j]; Mass spectrometry [doi:10.1039/c2sc20410j]; database ids chemspider:27475147

Enzyme order: cpkA -> cpkB -> cpkC -> cpkE -> cpkG -> cpkF -> cpkD -> scF -> cpkH => Coelimycin (C\C=C\C1OC1C2OC2C3=NCCC=C3), Proposed product of the pathway, prior to adduct formation with N-acetylcysteine; CpkF is an exporter, enzymes ScF and CpkH are extracellular (TAT system) and CpkD is proposed to be also extracellular. The order of the extracellular reactions has been deduced accordin to the accumulated intermediates in directed mutants (unpublished) [doi:10.1039/c2sc20410j, PMID 17093047]

Genes, in cluster order
- SCO6265 (CAB60184.1): ScbR; Butyrolactone-responsive repressor protein. role: regulation (shown by knock-out)
- SCO6266 (CAB60185.1): ScbA; Butenolide synthase involved in SCB1 biosynthesis. predicted role: biosynthetic; domains AfsA
- SCO6267 (CAB60186.1): ScbB; Reductase involved in SCB1 biosynthesis. predicted role: other
- SCO6268 (CAB60187.1): CpkM; Two-component system histidine kinase. role: regulation
- SCO6269 (CAB60188.1): CpkP-beta; beta-Ketoacid-dependent ferredoxin reductase beta-subunit. role: precursor biosynthesis; domains TPP_enzyme_C
- SCO6270 (CAB60189.1): CpkP-alpha; alpha-Ketoacid-dependent ferredoxin reductase alpha-subunit. role: precursor biosynthesis; domains TPP_enzyme_N
- SCO6271 (CAD55505.1): AccA1; Acyl-CoA carboxylase alpha-subunit (biotinylated). role: precursor biosynthesis; domains ATP-grasp
- SCO6272 (CAC22143.1): ScF; Secreted flavin-dependent epoxidase/dehydrogenase. role: tailoring (shown by knock-out)
- SCO6273 (CAC22144.1): CpkC; Polyketide synthase module 5. role: scaffold biosynthesis; domain order PKS_Docking_Nterm - PKS_KS(Modular-KS) - PKS_AT - PKS_DH - PKS_KR - ACP - TD
- SCO6274 (CAC22145.1): CpkB; Polyketide synthase modules 3 and 4. role: scaffold biosynthesis; domain order PKS_Docking_Nterm - PKS_KS(Modular-KS) - PKS_AT - PKS_DH - PKS_KR - PKS_PP - PKS_KS(Modular-KS) - PKS_AT - PKS_DH - PKS_KR - ACP - PKS_Docking_Cterm
- SCO6275 (CAD55506.1): CpkA; Polyketide synthase loading module, and modules 1 and 2. role: scaffold biosynthesis; domain order PKS_KS(Hybrid-KS) - PKS_AT - PKS_PP - PKS_KS(Modular-KS) - PKS_AT - PKS_DH - PKS_KR - PKS_PP - PKS_KS(Modular-KS) - PKS_AT - PKS_DH - PKS_KR - ACP - PKS_Docking_Cterm
- SCO6276 (CAC37877.1): CpkD; Secreted flavin-dependent epoxidase/dehydrogenase. role: tailoring (shown by knock-out)
- SCO6277 (CAC37878.1): CpkE; Putative isomerase (alpha, beta-hydrolase fold). role: tailoring; domains PF00561, Abhydrolase_6
- SCO6278 (CAC37879.1): CpkF; Transmembrane efflux protein. role: transport
- SCO6279 (CAC37880.1): CpkG; Pyridoxal-dependent aminotransferase. role: tailoring; domain order Aminotran_3
- SCO6280 (CAC37881.1): CpkO; KasO; SARP-family transcriptional activator. role: regulation
- SCO6281 (CAC37882.1): CpkH; Secreted flavin-dependent epoxidase/dehydrogenase. role: tailoring (shown by knock-out)
- SCO6282 (CAC37883.1): CpkI; Nicotinamide-dependent dehydrogenase. predicted role: biosynthetic, additional; domain order PKS_KR
- SCO6283 (CAC37884.1): CpkJ; NmrA-family protein (unknown function). predicted role: other
- SCO6284 (CAC37885.1): CpkK; Acyl-CoA carboxylase beta-subunit. role: precursor biosynthesis
- SCO6285 (CAC37886.1): CpkL; Hypothetical protein (unknown function)
- SCO6286 (CAC37887.1): ScbR2; Butyrolactone-responsive repressor protein. role: regulation (shown by knock-out)
- SCO6287 (CAC37888.1): ScoT; Type II thioesterase. role: scaffold biosynthesis (shown by knock-out); domain order Thioesterase
- SCO6288 (CAC37890.1): CpkN; SARP-family transcriptional activator. role: regulation

References: PMID 17009021, PMID 20447997, PMID 24660171, doi:10.1039/c2sc20410j, PMID 17093047, doi:10.1099/mic.0.038281-0